Enzyme: UDP-Gal:alpha-D-GlcNAc-diphosphoundecaprenol beta-1,4-galactosyltransferase
EC 2.4.1.304
Class: Transferases > Glycosyltransferases > Hexosyltransferases
Systematic name: UDP-alpha-D-galactose:N-acetyl-alpha-D-glucosaminyl-diphospho-ditrans,octacis-undecaprenol beta-1,4-galactosyltransferase
Also called: WfeD; UDP-Gal:GlcNAc-R 1,4-Gal-transferase; UDP-Gal:GlcNAc-pyrophosphate-lipid beta-1,4-galactosyltransferase

Reaction:
- UDP-alpha-D-galactose + N-acetyl-alpha-D-glucosaminyl-diphospho-ditrans,octacis-undecaprenol = UDP + beta-D-Gal-(1->4)-alpha-D-GlcNAc-diphospho-ditrans,octacis-undecaprenol

Reactions in KEGG:
- UDP-alpha-D-galactose + N-Acetyl-D-glucosaminyldiphosphoundecaprenol <=> UDP + beta-D-Gal-(1->4)-alpha-D-GlcNAc-diphospho-ditrans,octacis-undecaprenol (R10433)

Substrates:
- UDP-alpha-D-galactose; N-acetyl-alpha-D-glucosaminyl-diphospho-ditrans,octacis-undecaprenol

Products:
- UDP; beta-D-Gal-(1->4)-alpha-D-GlcNAc-diphospho-ditrans,octacis-undecaprenol

Comment:
- The enzyme is involved in the the biosynthesis of the O-polysaccharide repeating unit of the bacterium Shigella boydii B14. The activity is stimulated by Mn2+ or to a lesser extent by Mg2+, Ca2+, Ni2+ or Pb2+.

Orthologs:
- UDP-Gal:alpha-D-GlcNAc-diphosphoundecaprenol beta-1,4-galactosyltransferase (wfeD, K21364)

History:
- EC 2.4.1.304 created 2013

References:
- Xu C et al. Biochemical characterization of UDP-Gal:GlcNAc-pyrophosphate-lipid beta-1,4-Galactosyltransferase WfeD, a new enzyme from Shigella boydii type 14 that catalyzes the second step in O-antigen repeating-unit synthesis. J Bacteriol 193:449-59 (2011) PMID:21057010
